ethohexadiol
Macaca mulatta, Comparative Toxicogenomics Database, MeSH C004917

Effects on cell and tissue processes:
- ethohexadiol results in decreased cellular metabolic process, in Hepatocytes, Cells, Cultured (PMID 34509578)
